L-histidine degradation into L-glutamate in Shewanella baltica (strain OS185)

Class: Amino-acid degradation

Sub-pathway: N-formimidoyl-L-glutamate from L-histidine
Step 2 of 3: Urocanate hydratase, gene hutU (Shew185_0097), UniProt A6WHI0, EC 4.2.1.49
  4-imidazolone-5-propanoate = trans-urocanate + H2O [RHEA:13101]
  Cofactors: NAD(+)
  Location: Cytoplasm
  Evidence for the pathway: by sequence model
Step 3 of 3: Imidazolonepropionase, gene hutI (Shew185_0095), UniProt A6WHH8, EC 3.5.2.7
  4-imidazolone-5-propanoate + H2O = N-formimidoyl-L-glutamate [RHEA:23660]
  Cofactors: Zn(2+), Fe(3+)
  Location: Cytoplasm
  Function: Catalyzes the hydrolytic cleavage of the carbon-nitrogen bond in imidazolone-5-propanoate to yield N-formimidoyl-L-glutamate. It is the third step in the universal histidine degradation pathway.
  Evidence for the pathway: by sequence model
